Reaction: UDP (MNXM1102128) + H(+) (MNXM1) + Anthocyanidin 3-O-[2-O-(4-coumaroyl)-alpha-L-rhamnosyl-(1->6)-beta-D-glucoside] 5-O-beta-D-glucoside (MNXM741725) = UDP-alpha-D-glucose (MNXM1364019) + Anthocyanidin 3-O-[2-O-(4-coumaroyl)-alpha-L-rhamnosyl-(1->6)-beta-D-glucoside] (MNXM741723)
Mass and charge balanced.
Compounds:
- UDP (MNXM1102128; chebi:58223), C9H11N2O12P2, charge -3, SMILES O=C1C=CN([C@@H]2O[C@H](COP(=O)([O-])OP(=O)([O-])[O-])[C@@H](O)[C@H]2O)C(=O)N1
- H(+) (MNXM1; mnx:PROTON), H, charge 1, SMILES [H+]
- Anthocyanidin 3-O-[2-O-(4-coumaroyl)-alpha-L-rhamnosyl-(1->6)-beta-D-glucoside] 5-O-beta-D-glucoside (MNXM741725; keggC:C20473), C42H45O21*2, charge 1, SMILES [*]C1=CC(C2=[O+]C3=CC(O)=CC(O[C@@H]4O[C@H](CO)[C@@H](O)[C@H](O)[C@H]4O)=C3C=C2O[C@@H]2O[C@H](CO[C@@H]3O[C@@H](C)[C@H](O)[C@@H](O)[C@H]3OC(=O)/C=C/C3=CC=C(O)C=C3)[C@@H](O)[C@H](O)[C@H]2O)=CC([*])=C1O
- UDP-alpha-D-glucose (MNXM1364019; chebi:58885), C15H22N2O17P2, charge -2, SMILES O=C1C=CN([C@@H]2O[C@H](COP(=O)([O-])OP(=O)([O-])O[C@H]3O[C@H](CO)[C@@H](O)[C@H](O)[C@H]3O)[C@@H](O)[C@H]2O)C(=O)N1
- Anthocyanidin 3-O-[2-O-(4-coumaroyl)-alpha-L-rhamnosyl-(1->6)-beta-D-glucoside] (MNXM741723; keggC:C20472), C36H35O16*2, charge 1, SMILES [*]C1=CC(C2=[O+]C3=CC(O)=CC(O)=C3C=C2O[C@@H]2O[C@H](CO[C@@H]3O[C@@H](C)[C@H](O)[C@@H](O)[C@H]3OC(=O)/C=C/C3=CC=C(O)C=C3)[C@@H](O)[C@H](O)[C@H]2O)=CC([*])=C1O

The same reaction in each source database:
- KEGG: UDP-glucose + Anthocyanidin 3-O-[2-O-(4-coumaroyl)-alpha-L-rhamnosyl-(1->6)-beta-D-glucoside] <=> UDP + Anthocyanidin 3-O-[2-O-(4-coumaroyl)-alpha-L-rhamnosyl-(1->6)-beta-D-glucoside] 5-O-beta-D-glucoside
- ModelSEED: UDP-glucose + Anthocyanidin 3-O-[2-O-(4-coumaroyl)-alpha-L-rhamnosyl-(1->6)-beta-D-glucoside] = UDP + Anthocyanidin 3-O-[2-O-(4-coumaroyl)-alpha-L-rhamnosyl-(1->6)-beta-D-glucoside] 5-O-beta-D-glucoside

Names: UDP-alpha-D-glucose:anthocyanidin-3-O-[3-O-(4-coumaroyl)-alpha-L-rhamnosyl-(1->6)-beta-D-glucoside] 5-O-beta-D-glucosyltransferase; anthocyanidin 3-O-coumaroylrutinoside 5-O-glucosyltransferase
EC numbers: 2.4.1.296 (anthocyanidin 3-O-coumaroylrutinoside 5-O-glucosyltransferase)
Source identifiers: KEGG R10264, ModelSEED rxn40113
MetaNetX MNXR143696
